L-tryptophan biosynthesis in Coxiella burnetii (strain Dugway 5J108-111)

Class: Amino-acid biosynthesis

Sub-pathway: L-tryptophan from chorismate
Step 5 of 5: Tryptophan synthase alpha chain, gene trpA (CBUD_1255), UniProt A9KE95, EC 4.2.1.20
  (1S,2R)-1-C-(indol-3-yl)glycerol 3-phosphate + L-serine = D-glyceraldehyde 3-phosphate + L-tryptophan + H2O [RHEA:10532]
  Function: The alpha subunit is responsible for the aldol cleavage of indoleglycerol phosphate to indole and glyceraldehyde 3-phosphate.
  Evidence for the pathway: by sequence model
